Kinetic measurements of one enzymatic reaction
Homo sapiens: alcohol sulfotransferase (EC 2.8.2.2), SULT2B1 (O00204). Source: 24-hydroxycholesterol sulfation by human cytosolic sulfotransferases: formation of monosulfates and disulfates, molecular modeling, sulfatase sensitivity, and inhibition of liver x receptor activation (PMID 19589875).
  forward direction; recombinant; pH 7.4, 37 °C; Vmax 8.522e+04 mol s^-1 mol^-1, Km(24(S)-Hydroxycholesterol) 2.35e-05 M, kcat 3.633 s^-1, concentration(24(S)-Hydroxycholesterol) 1e-06 to 2e-05 M, concentration(3'-Phosphoadenylyl sulfate) 1e-05 M
Homo sapiens: alcohol sulfotransferase (EC 2.8.2.2), SULT1E1 (P49888). Source: 24-hydroxycholesterol sulfation by human cytosolic sulfotransferases: formation of monosulfates and disulfates, molecular modeling, sulfatase sensitivity, and inhibition of liver x receptor activation (PMID 19589875).
  forward direction; recombinant; pH 7.4, 37 °C; concentration(24(S)-Hydroxycholesterol) 0 to 6.5e-06 M, concentration(3'-Phosphoadenylyl sulfate) 1e-05 M, kcat 0.9167 s^-1, Km(24(S)-Hydroxycholesterol) 9e-07 M, Vmax 833.3 mol s^-1 mol^-1
Homo sapiens: alcohol sulfotransferase (EC 2.8.2.2), SULT2A1 (Q06520). Source: 24-hydroxycholesterol sulfation by human cytosolic sulfotransferases: formation of monosulfates and disulfates, molecular modeling, sulfatase sensitivity, and inhibition of liver x receptor activation (PMID 19589875).
  forward direction; recombinant; pH 7.4, 37 °C; kcat 3.633 s^-1, concentration(3'-Phosphoadenylyl sulfate) 1e-05 M, Km(24(S)-Hydroxycholesterol) 3.7e-06 M, concentration(24(S)-Hydroxycholesterol) 0 to 1e-05 M, Vmax 1.345e+04 mol s^-1 mol^-1

Reaction: 3'-Phosphoadenylyl sulfate + 24(S)-Hydroxycholesterol <-> H+ + Adenosine 3',5'-bisphosphate + (24S)-Hydroxycholesterol 3-sulfate (SABIO-RK)